Role of mTOR Inhibition in Preventing Resistance and Restoring Sensitivity to Hormone-Targeted and HER2-Targeted Therapies in Breast Cancer
Role of mTOR Inhibition in Preventing Resistance and Restoring Sensitivity to Hormone-Targeted and HER2-Targeted Therapies in Breast Cancer. Ingrid Mayer. Clin Adv Hematol Oncol. ;11(4):217-224. PMC3774138, F2

4E–BPs=4E–binding proteins; EIF4E=eukaryotic initiation factor 4E; FOXO=forkhead box O1; GRB2=growth factor receptor-bound protein 2; GTP=guanosine-5’-tri-phosphate; mTOR=mammalian target of rapamycin; mTORC1=mTOR complex 1; PDK1=phosphoinositide-dependent kinase 1; PI3K=phosphatidylinositol 3-kinase; PIP=phosphatidylinositol triphosphate; PTEN=phosphatase and tensin homolog; RAPTOR=regulatory-associated protein of mTOR; Rheb=Ras homolog enriched in brain; TOR=target of rapamycin; TSC1=tuberous sclerosis complex 1; TSC2=tuberous sclerosis complex 2. Reprinted from McAuliffe PF et al. Deciphering the role of PI3K/Akt/mTOR pathway in breast cancer biology and pathogenesis.

Automatic matches of the figure's words to Homo sapiens gene names (unchecked): GRB2, PTEN, PDK1, BAD, TSC2, TSC1, RHEB, EIF4E
